Bcl2-associated agonist of cell death (BAD, UniProt Q92934)

Organism: Homo sapiens

Function:
Promotes cell death. Successfully competes for the binding to Bcl-X(L), Bcl-2 and Bcl-W, thereby affecting the level of heterodimerization of these proteins with BAX. Can reverse the death repressor activity of Bcl-X(L), but not that of Bcl-2 (By similarity). Appears to act as a link between growth factor receptor signaling and the apoptotic pathways

Reactions it takes part in:
Bcl2-associated agonist of cell death => Bcl2-associated agonist of cell death + Phosphate; catalysed by Ribosomal protein S6 kinase alpha-1
akt murine thymoma viral oncogene homolog 1 => Bcl2-associated agonist of cell death
akt murine thymoma viral oncogene homolog 1 => Bcl2-associated agonist of cell death + Apoptosome-procaspase 9 complex + SMAD3-SMAD4-FOXO4 complex + Inhibitor of nuclear factor kappa-B kinase subunit alpha
Bcl2-associated agonist of cell death => Bcl-2-like protein 1
Bcl2-associated agonist of cell death => BCL2L1
AKT1_phosphate-phosphate complex + Bcl2-associated agonist of cell death => BAD with phosphate

Regulation:
Akt inhibits (-) Bcl2-associated agonist of cell death
Bcl2-associated agonist of cell death inhibits (-) Bcl-2-like protein 1
RAC-alpha serine/threonine-protein kinase inhibits (-) Bcl2-associated agonist of cell death